Reaction: H(+) + 4-nitroaniline + N-Benzoyl-arginine = N(2)-benzoyl-D-arginine-4-nitroanilide + H2O
Mass and charge balanced.
Compounds:
- H(+) (MNXM1; mnx:PROTON), H, charge 1, SMILES [H+]
- 4-nitroaniline (MNXM2087; chebi:17064), C6H6N2O2, charge 0, SMILES NC1=CC=C([N+](=O)[O-])C=C1
- N-Benzoyl-arginine (MNXM731094; sabiorkM:28846), C13H18N4O3, charge 0, SMILES N=C(N)N(CCCC(N)C(=O)O)C(=O)C1=CC=CC=C1
- N(2)-benzoyl-D-arginine-4-nitroanilide (MNXM4722; chebi:57505), C19H23N6O4, charge 1, SMILES NC(=[NH2+])NCCC[C@@H](NC(=O)C1=CC=CC=C1)C(=O)NC1=CC=C([N+](=O)[O-])C=C1
- H2O (WATER; mnx:WATER), H2O, charge 0, SMILES [H]O[H]

The same reaction in each source database:
- SABIO-RK: H2O + Bz-Arg-p-nitroanilide = 4-Nitroaniline + N-Benzoyl-arginine

Names: acrosin; tryptase
EC numbers: 3.4.21.10 (acrosin); 3.4.21.59 (tryptase)
Source identifiers: SABIO-RK 13664
MetaNetX MNXR141619
